TRIM13: pathway-derived functional interactions
Reactome functional interaction network. Organism: Homo sapiens.

- TRIM13 acts on [catalysis] RPS27A, UBA52, UBB, UBC.
- TRIM13 is functionally linked, without direction, to [same complex] DERL2, OS9, SEL1L.